MNXR187004: reaction in the MetaNetX namespace

Reaction: PA(16:0/18:1(11Z)) (MNXM1364307) + ACP (MNXM740696) = a cis-vaccenoyl-[acp] (MNXM726717) + 1-hexadecanoyl-sn-glycero-3-phosphate (MNXM732965)
Not balanced or not checked.
Compounds:
- PA(16:0/18:1(11Z)) (MNXM1364307; chebi:89530), C37H71O8P, charge 0, SMILES CCCCCC/C=C\CCCCCCCCCC(=O)O[C@H](COC(=O)CCCCCCCCCCCCCCC)COP(=O)(O)O
- ACP (MNXM740696; seedM:cpd11493)
- a cis-vaccenoyl-[acp] (MNXM726717; metacycM:Cis-vaccenoyl-ACPs), C32H57N3O9PS*2, charge -1, SMILES [*]N[C@@H](COP(=O)([O-])OCC(C)(C)[C@@H](O)C(=O)NCCC(=O)NCCSC(=O)CCCCCCCCC/C=C\CCCCCC)C([*])=O
- 1-hexadecanoyl-sn-glycero-3-phosphate (MNXM732965; chebi:57518), C19H37O7P, charge -2, SMILES CCCCCCCCCCCCCCCC(=O)OC[C@@H](O)COP(=O)([O-])[O-]

The same reaction in each source database:
- ModelSEED rxn46670: 1-Palmitoylglycerol 3-phosphate + Cis-vaccenoyl-ACPs = ACP + 1-palmitoyl-2-(11Z-octadecenoyl)-sn-glycerol-3-phosphate
